Lig4: innate immunity interactions
Curated in InnateDB. Organism: Mus musculus.

Lig4 interacts with Irf8 (physical association; Lig4 dna). chromatin immunoprecipitation array, macrophage, ascites, PMID 21731497